Kinetic measurements of one enzymatic reaction
Escherichia coli: Thiolester hydrolases (EC 3.1.2), entH (P0A8Y8). Source: In vitro kinetic analysis of substrate specificity in enterobactin biosynthetic lower pathway enzymes provides insight into the biochemical function of the hot dog-fold thioesterase EntH (PMID 19119850).
  forward direction; rate law Michaelis-Menten; recombinant; pH 7.5, 25 °C; Km(Decanoyl-CoA) 4.9e-05 ± 3e-06 M, kcat 0.0267 ± 0.0004 s^-1
Homo sapiens: palmitoyl-CoA hydrolase (EC 3.1.2.2), ACOT8 (O14734). Source: Binding of HIV-1 Nef to a novel thioesterase enzyme correlates with Nef-mediated CD4 down-regulation (PMID 9153233).
  forward direction; rate law Michaelis-Menten; recombinant; pH 8, 22 °C; concentration(Decanoyl-CoA) 2e-06 to 8e-05 M, Km(Decanoyl-CoA) 1.01e-05 M, Vmax 0.0001183 mol s^-1 g^-1
Homo sapiens: palmitoyl-CoA hydrolase (EC 3.1.2.2), ACOT2 (P49753). Source: Analysis of the mouse and human acyl-CoA thioesterase (ACOT) gene clusters shows that convergent, functional evolution results in a reduced number of human peroxisomal ACOTs (PMID 16940157).
  forward direction; tissue liver; recombinant; pH 7.4; Km(Decanoyl-CoA) 4.03e-05 ± 7e-07 M, Vmax 3.533e-06 ± 4.333e-07 mol s^-1 g^-1
Homo sapiens: palmitoyl-CoA hydrolase (EC 3.1.2.2), THEM4 (Q5T1C6). Source: The Akt C-terminal modulator protein is an acyl-CoA thioesterase of the Hotdog-Fold family (PMID 19453107).
  forward direction
  values for mutant delta39 C-terminal His6-tag, pH 7.5, 25.0 °C: Km(Decanoyl-CoA) 6.1e-06 M, kcat(Decanoyl-CoA) 2.2 s^-1, kcat/Km(Decanoyl-CoA) 3.6e+05 M^-1 s^-1
Homo sapiens: palmitoyl-CoA hydrolase (EC 3.1.2.2), THEM4 (Q5T1C6). Source: Correlation of structure and function in the human hotdog-fold enzyme hTHEM4 (PMID 22871024).
  forward direction; inhibited by Undecan-2-one-CoA; rate law Competitive inhibition; recombinant; pH 7.5, 25 °C; concentration(Undecan-2-one-CoA) 0 to 5e-06 M, concentration(unknown compound) 2e-08 M, Ki(Undecan-2-one-CoA) 8e-07 ± 1e-07 M, concentration(Decanoyl-CoA) 5e-06 to 1.5e-05 M
Homo sapiens: palmitoyl-CoA hydrolase (EC 3.1.2.2), ACOT1 (Q86TX2). Source: Analysis of the mouse and human acyl-CoA thioesterase (ACOT) gene clusters shows that convergent, functional evolution results in a reduced number of human peroxisomal ACOTs (PMID 16940157).
  forward direction; tissue liver; recombinant; pH 7.4; Vmax 3.733e-06 ± 8.333e-07 mol s^-1 g^-1, Km(Decanoyl-CoA) 3.58e-05 ± 5.2e-06 M
Homo sapiens: acyl-CoA hydrolase (EC 3.1.2.20), ACOT13 (Q9NPJ3). Source: The mechanisms of human hotdog-fold thioesterase 2 (hTHEM2) substrate recognition and catalysis illuminated by a structure and function based analysis (PMID 19170545).
  forward direction; rate law Michaelis-Menten; recombinant; pH 7.5, 25 °C; kcat/Km(Decanoyl-CoA) 3300 M^-1 s^-1, Km(Decanoyl-CoA) 4.9e-06 ± 6e-07 M, kcat 0.016 ± 0.001 s^-1
Mus musculus: Thiolester hydrolases (EC 3.1.2), Acot13 (Q9CQR4). Source: Thioesterase superfamily member 2 (Them2)/acyl-CoA thioesterase 13 (Acot13): a homotetrameric hotdog fold thioesterase with selectivity for long-chain fatty acyl-CoAs (PMID 19405909).
  forward direction; rate law Michaelis-Menten; recombinant; pH 7.5, 37 °C; kcat/Km(Decanoyl-CoA) 1200 M^-1 s^-1, concentration(Decanoyl-CoA) 0 to 0.0001 M, Vmax 9.05e-07 mol s^-1 g^-1, Km(Decanoyl-CoA) 4.72e-05 M, kcat 0.055 s^-1
Mus musculus: palmitoyl-CoA hydrolase (EC 3.1.2.2), Acot1 (O55137). Source: The peroxisome proliferator-induced cytosolic type I acyl-CoA thioesterase (CTE-I) is a serine-histidine-aspartic acid alpha /beta hydrolase (PMID 11694534).
  forward direction; tissue liver; recombinant; concentration(Decanoyl-CoA) 0 to 1e-05 M, Km(Decanoyl-CoA) 1.52e-05 M, Vmax 3.2e-06 mol s^-1 g^-1
Mus musculus: palmitoyl-CoA hydrolase (EC 3.1.2.2), Acot5 (Q6Q2Z6). Source: Molecular cloning and characterization of two mouse peroxisome proliferator-activated receptor alpha (PPARalpha)-regulated peroxisomal acyl-CoA thioesterases (PMID 15007068).
  forward direction; tissue liver; recombinant; pH 7.4; Vmax 2e-05 mol s^-1 g^-1, concentration(Decanoyl-CoA) 0 to 2.5e-05 M, Km(Decanoyl-CoA) 1.8e-05 M
Mus musculus: palmitoyl-CoA hydrolase (EC 3.1.2.2), Acot3 (Q9QYR7). Source: Molecular cloning and characterization of two mouse peroxisome proliferator-activated receptor alpha (PPARalpha)-regulated peroxisomal acyl-CoA thioesterases (PMID 15007068).
  forward direction; tissue liver; recombinant; pH 7.4; Vmax 1.45e-05 mol s^-1 g^-1, concentration(Decanoyl-CoA) 0 to 2.5e-05 M, Km(Decanoyl-CoA) 7.7e-06 M
Penicillium brevicompactum: Carboxylic ester hydrolases (EC 3.1.1), mpaH' (A0A0B5LB55). Source: Compartmentalized biosynthesis of mycophenolic acid (PMID 31209052).
  forward direction
Rhodotorula aurantiaca: palmitoyl-CoA hydrolase (EC 3.1.2.2). Source: Influence of moderate temperatures on myristoyl-CoA metabolism and acyl-CoA thioesterase activity in the psychrophilic antarctic yeast Rhodotorula aurantiaca (PMID 11279019).
  forward direction; rate law Michaelis-Menten; pH 7.2, 25 °C; concentration(Decanoyl-CoA) 1e-05 to 0.00015 M, kcat/Km(Decanoyl-CoA) 2e+06 M^-1 s^-1, kcat 136 ± 23 s^-1, Km(Decanoyl-CoA) 6.7e-05 ± 1.2e-05 M

Reaction: H2O + Decanoyl-CoA <-> Coenzyme A + Decanoate (SABIO-RK)